Rdh13, retinol dehydrogenase 13 (all-trans and 9-cis) (Mus musculus)
============================================================

Lipid-related gene in the LIPID MAPS Proteome Database (LMP003725). Gene ID 108841. UniProt Q8CEE7.

Synonyms: 8430425D21Rik
Alternate names: retinol dehydrogenase 13
Map Location: 7 A1 7
EC Number: 1.1.1.-
Function: Does not exhibit retinol dehydrogenase (RDH) activity in vitro. {ECO:0000250}.
Similarity: Belongs to the short-chain dehydrogenases/reductases (SDR) family. {ECO:0000305}.
GO function: oxidoreductase activity (IEA)
GO process: eye photoreceptor cell development (IMP); response to high light intensity (IMP); retina layer formation (IMP)
GO component: mitochondrion (IDA)
Domains: Glucose/ribitol dehydrogenase; NAD(P)-binding domain; Short-chain dehydrogenase/reductase, conserved site; Short-chain dehydrogenase/reductase SDR